L-isoleucine biosynthesis in Staphylococcus aureus (strain COL)

Class: Amino-acid biosynthesis

Sub-pathway: 2-oxobutanoate from L-threonine
Step 1 of 1: L-threonine dehydratase biosynthetic IlvA, gene ilvA (SACOL2050), UniProt Q5HEE0, EC 4.3.1.19
  L-threonine = 2-oxobutanoate + NH4(+) [RHEA:22108]
  Cofactors: pyridoxal 5'-phosphate
  Function: Catalyzes the anaerobic formation of alpha-ketobutyrate and ammonia from threonine in a two-step reaction. The first step involved a dehydration of threonine and a production of enamine intermediates (aminocrotonate), which tautomerizes to its imine form (iminobutyrate). Both intermediates are unstable and short-lived. The second step is the nonenzymatic hydrolysis of the enamine/imine intermediates to form 2-ketobutyrate and free ammonia. In the low water environment of the cell, the second step is accelerated by RidA (By similarity).

Sub-pathway: L-isoleucine from 2-oxobutanoate
Step 2 of 4: Ketol-acid reductoisomerase (NADP(+)), gene ilvC (SACOL2045), UniProt Q5HEE5, EC 1.1.1.86
  (2R)-2,3-dihydroxy-3-methylbutanoate + NADP(+) = (2S)-2-acetolactate + NADPH + H(+) [RHEA:22068]
  (2R,3R)-2,3-dihydroxy-3-methylpentanoate + NADP(+) = (S)-2-ethyl-2-hydroxy-3-oxobutanoate + NADPH + H(+) [RHEA:13493]
  Cofactors: Mg(2+)
  Function: Involved in the biosynthesis of branched-chain amino acids (BCAA). Catalyzes an alkyl-migration followed by a ketol-acid reduction of (S)-2-acetolactate (S2AL) to yield (R)-2,3-dihydroxy-isovalerate. In the isomerase reaction, S2AL is rearranged via a Mg-dependent methyl migration to produce 3-hydroxy-3-methyl-2-ketobutyrate (HMKB). In the reductase reaction, this 2-ketoacid undergoes a metal-dependent reduction by NADPH to yield (R)-2,3-dihydroxy-isovalerate.
  Evidence for the pathway: by sequence model
Step 3 of 4: Dihydroxy-acid dehydratase, gene ilvD (SACOL2042), UniProt Q5HEE8, EC 4.2.1.9
  (2R)-2,3-dihydroxy-3-methylbutanoate => 3-methyl-2-oxobutanoate + H2O [RHEA:24809]
  (2R,3R)-2,3-dihydroxy-3-methylpentanoate => (S)-3-methyl-2-oxopentanoate + H2O [RHEA:27694]
  Cofactors: [2Fe-2S] cluster, Mg(2+)
  Function: Functions in the biosynthesis of branched-chain amino acids. Catalyzes the dehydration of (2R,3R)-2,3-dihydroxy-3-methylpentanoate (2,3-dihydroxy-3-methylvalerate) into 2-oxo-3-methylpentanoate (2-oxo-3-methylvalerate) and of (2R)-2,3-dihydroxy-3-methylbutanoate (2,3-dihydroxyisovalerate) into 2-oxo-3-methylbutanoate (2-oxoisovalerate), the penultimate precursor to L-isoleucine and L-valine, respectively.
  Evidence for the pathway: by sequence model
Step 4 of 4: Probable branched-chain-amino-acid aminotransferase, gene ilvE (SACOL0600), UniProt Q5HIC1, EC 2.6.1.42
  L-leucine + 2-oxoglutarate = 4-methyl-2-oxopentanoate + L-glutamate [RHEA:18321]
  L-isoleucine + 2-oxoglutarate = (S)-3-methyl-2-oxopentanoate + L-glutamate [RHEA:24801]
  L-valine + 2-oxoglutarate = 3-methyl-2-oxobutanoate + L-glutamate [RHEA:24813]
  Cofactors: pyridoxal 5'-phosphate
  Function: Acts on leucine, isoleucine and valine.
